MNXR172053: exo-alpha-sialidase

Reaction: 2-(3'-Methoxyphenyl)-N-acetyl-alpha-neuraminic acid + H2O = N-acetylneuraminate + 3-methoxyphenol
Not balanced or not checked.
EC numbers: 3.2.1.18 (exo-alpha-sialidase)

The same reaction in each source database:
- SABIO-RK 14149: H2O + 2-(3'-Methoxyphenyl)-N-acetyl-alpha-neuraminic acid = N-Acetylneuraminate + m-Hydroxyanisole
